Sdc1
Organism: Mus musculus
Protein name: Syndecan-1

Ligands in cell-cell communication lists:
1. Ptn (Pleiotrophin): listed by Baccin 2020, Cain 2020, CellChatDB v2, CellTalkDB, ConnectomeDB2025, LIANA mouse consensus, NicheNet v1, OmniPath ligrecextra, Skelly 2018; PTN signalling; secreted signaling; inferred from the human pair; predicted; GrowthFactor; secreted ligand; curators' verdict: correct; PMID 28356350, 25620911, 15226297, 16713569, 7592855, 8175719
2. Fgf2 (Fibroblast growth factor 2): listed by Baccin 2020, Cain 2020, CellTalkDB, ConnectomeDB2025, LIANA mouse consensus, NicheNet v1, OmniPath ligrecextra, Skelly 2018; inferred from the human pair; predicted; Cytokine; secreted ligand; curators' verdict: not expressed; PMID 9462693, 15226297, 16982797, 1969657, 19802384, 8609172, 8621465
3. Mdk (Midkine): listed by Baccin 2020, Cain 2020, CellChatDB v2, ConnectomeDB2025, LIANA mouse consensus, NicheNet v1, OmniPath ligrecextra, Skelly 2018; MK signalling; secreted signaling; inferred from the human pair; predicted; GrowthFactor; secreted ligand; curators' verdict: correct; PMID 28356350, 15226297, 9089390, 16713569
4. Thbs1 (Thrombospondin-1): listed by Baccin 2020, Cain 2020, CellChatDB v2, CellTalkDB, ConnectomeDB2025, LIANA mouse consensus, NicheNet v1, Skelly 2018; THBS signalling; ecm-receptor; KEGG: mmu04512; inferred from the human pair; ecm ligand; curators' verdict: correct; PMID 11257118
5. Ccl5 (C-C motif chemokine 5): listed by Baccin 2020, Cain 2020, ConnectomeDB2025, LIANA mouse consensus, NicheNet v1, Skelly 2018; inferred from the human pair; predicted; Chemokine; secreted ligand; curators' verdict: irrelevant; PMID 14637022
6. Hgf (Hepatocyte growth factor): listed by Baccin 2020, ConnectomeDB2025, LIANA mouse consensus, NicheNet v1, OmniPath ligrecextra, Skelly 2018; inferred from the human pair; predicted; GrowthFactor; secreted ligand; curators' verdict: not expressed; PMID 11830493
7. Slit1 (Slit homolog 1 protein): listed by Baccin 2020, Cain 2020, LIANA mouse consensus, NicheNet v1, OmniPath ligrecextra, Skelly 2018; stimulation; secreted ligand; curators' verdict: not expressed; PMID 10433822, 14761655
8. Tnc (Tenascin): listed by Cain 2020, CellChatDB v2, LIANA mouse consensus, NicheNet v1, OmniPath ligrecextra, Skelly 2018; TENASCIN signalling; ecm-receptor; KEGG: mmu04512; stimulation; PMID 32196115
9. Slit2 (Slit homolog 2 protein): listed by Baccin 2020, Cain 2020, LIANA mouse consensus, NicheNet v1, Skelly 2018; secreted ligand; curators' verdict: irrelevant; PMID 10102268, 15130495
10. Col1a1 (Collagen alpha-1(I) chain): listed by CellChatDB v2, LIANA mouse consensus, NicheNet v1, OmniPath ligrecextra; COLLAGEN signalling; ecm-receptor; KEGG: mmu04512; stimulation; PMID 1969657
11. Col2a1 (Collagen alpha-1(II) chain): listed by CellChatDB v2, LIANA mouse consensus, NicheNet v1, OmniPath ligrecextra; COLLAGEN signalling; ecm-receptor; KEGG: mmu04512; stimulation
12. Comp (Cartilage oligomeric matrix protein): listed by CellChatDB v2, LIANA mouse consensus, NicheNet v1, OmniPath ligrecextra; THBS signalling; ecm-receptor; KEGG: mmu04512; stimulation
13. Fn1 (Fibronectin): listed by CellChatDB v2, LIANA mouse consensus, NicheNet v1, OmniPath ligrecextra; FN1 signalling; ecm-receptor; KEGG: mmu04512; stimulation; PMID 1969657
14. Hmgb1 (High mobility group protein B1): listed by Cain 2020, ConnectomeDB2025, OmniPath ligrecextra, Skelly 2018; inferred from the human pair; PMID 1369684
15. Hspg2 (Basement membrane-specific heparan sulfate proteoglycan core protein): listed by Baccin 2020, Cain 2020, LIANA mouse consensus, Skelly 2018; ecm ligand; curators' verdict: correct; PMID 939660
16. Lama5 (Laminin subunit alpha-5): listed by Cain 2020, LIANA mouse consensus, OmniPath ligrecextra, Skelly 2018; PMID 32196115
17. Lpl (Lipoprotein lipase): listed by Cain 2020, LIANA mouse consensus, OmniPath ligrecextra, Skelly 2018; PMID 9294130, 31543446
18. Angptl4 (Angiopoietin-related protein 4): listed by CellChatDB v2, ConnectomeDB2025, LIANA mouse consensus; ANGPTL signalling; secreted signaling; PMID 29017031
19. Col1a2 (Collagen alpha-2(I) chain): listed by CellChatDB v2, LIANA mouse consensus, OmniPath ligrecextra; COLLAGEN signalling; ecm-receptor; KEGG: mmu04512; stimulation; PMID 1969657
20. Col4a1 (Collagen alpha-1(IV) chain): listed by CellChatDB v2, LIANA mouse consensus, OmniPath ligrecextra; COLLAGEN signalling; ecm-receptor; KEGG: mmu04512; stimulation
21. Col4a2 (Collagen alpha-2(IV) chain): listed by CellChatDB v2, LIANA mouse consensus, OmniPath ligrecextra; COLLAGEN signalling; ecm-receptor; KEGG: mmu04512; stimulation
22. Col4a3 (Collagen alpha-3(IV) chain): listed by CellChatDB v2, LIANA mouse consensus, OmniPath ligrecextra; COLLAGEN signalling; ecm-receptor; KEGG: mmu04512
23. Col4a4 (Collagen alpha-4(IV) chain): listed by CellChatDB v2, LIANA mouse consensus, OmniPath ligrecextra; COLLAGEN signalling; ecm-receptor; KEGG: mmu04512; stimulation
24. Col6a1 (Collagen alpha-1(VI) chain): listed by CellChatDB v2, LIANA mouse consensus, OmniPath ligrecextra; COLLAGEN signalling; ecm-receptor; KEGG: mmu04512; stimulation
25. Col6a6 (Collagen alpha-6(VI) chain): listed by CellChatDB v2, LIANA mouse consensus, OmniPath ligrecextra; COLLAGEN signalling; ecm-receptor; KEGG: mmu04512; stimulation
26. Thbs2 (Thrombospondin-2): listed by CellChatDB v2, LIANA mouse consensus, OmniPath ligrecextra; THBS signalling; ecm-receptor; KEGG: mmu04512; stimulation; PMID 1969657
27. Thbs4 (Thrombospondin-4): listed by CellChatDB v2, LIANA mouse consensus, OmniPath ligrecextra; THBS signalling; ecm-receptor; KEGG: mmu04512; stimulation; PMID 1969657
28. Tnn (Tenascin-N): listed by CellChatDB v2, LIANA mouse consensus, OmniPath ligrecextra; TENASCIN signalling; ecm-receptor; KEGG: mmu04512; stimulation
29. Tnr (Tenascin-R): listed by CellChatDB v2, LIANA mouse consensus, OmniPath ligrecextra; TENASCIN signalling; ecm-receptor; KEGG: mmu04512; stimulation
30. Agrp (Agouti-related protein): listed by ConnectomeDB2025, LIANA mouse consensus; PMID 11461706
31. Apoe (Apolipoprotein E): listed by CellTalkDB, NicheNet v1; predicted; PMID 23576506
32. Col4a5 (Collagen alpha-5(IV) chain): listed by CellChatDB v2, LIANA mouse consensus; COLLAGEN signalling; ecm-receptor; KEGG: mmu04512
33. Col4a6: listed by CellChatDB v2, LIANA mouse consensus; COLLAGEN signalling; ecm-receptor; KEGG: mmu04512
34. Col6a2 (Collagen alpha-2(VI) chain): listed by CellChatDB v2, LIANA mouse consensus; COLLAGEN signalling; ecm-receptor; KEGG: mmu04512
35. Col6a3: listed by CellChatDB v2, LIANA mouse consensus; COLLAGEN signalling; ecm-receptor; KEGG: mmu04512
36. Col6a5 (Collagen alpha-5(VI) chain): listed by CellChatDB v2, LIANA mouse consensus; COLLAGEN signalling; ecm-receptor; KEGG: mmu04512
37. Col9a1 (Collagen alpha-1(IX) chain): listed by CellChatDB v2, LIANA mouse consensus; COLLAGEN signalling; ecm-receptor; KEGG: mmu04512
38. Col9a2 (Collagen alpha-2(IX) chain): listed by CellChatDB v2, LIANA mouse consensus; COLLAGEN signalling; ecm-receptor; KEGG: mmu04512
39. Col9a3: listed by CellChatDB v2, LIANA mouse consensus; COLLAGEN signalling; ecm-receptor; KEGG: mmu04512
40. Thbs3 (Thrombospondin-3): listed by CellChatDB v2, OmniPath ligrecextra; THBS signalling; ecm-receptor; KEGG: mmu04512; stimulation; PMID 1969657
41. Tnxb: listed by CellChatDB v2, LIANA mouse consensus; TENASCIN signalling; ecm-receptor; KEGG: mmu04512
42. A0A140T8W1: listed by OmniPath ligrecextra
43. A2ACT7: listed by OmniPath ligrecextra
44. Apob (Apolipoprotein B-100): listed by NicheNet v1; predicted
45. App (Amyloid-beta precursor protein): listed by NicheNet v1; predicted
46. B1AVK5: listed by OmniPath ligrecextra; stimulation
47. Col6a4 (Collagen alpha-4(VI) chain): listed by CellChatDB v2; COLLAGEN signalling; ecm-receptor; KEGG: mmu04512
48. Ctsg (Cathepsin G): listed by NicheNet v1; predicted
49. Cxcl15 (C-X-C motif chemokine 15): listed by Cain 2020
50. D3YWD1: listed by OmniPath ligrecextra; stimulation
51. D3Z7D5: listed by OmniPath ligrecextra; stimulation
52. E9PZ16: listed by OmniPath ligrecextra; PMID 32196115
53. Efnb2 (Ephrin-B2): listed by NicheNet v1; predicted
54. G3X995: listed by OmniPath ligrecextra
55. I7HJR1: listed by OmniPath ligrecextra
56. Itgb1 (Integrin beta-1): listed by NicheNet v1; predicted
57. Lamb1 (Laminin subunit beta-1): listed by NicheNet v1; predicted
58. Met (Hepatocyte growth factor receptor): listed by Cain 2020
59. Mmp7 (Matrilysin): listed by LIANA mouse consensus
60. Pecam1 (Platelet endothelial cell adhesion molecule): listed by NicheNet v1; predicted
61. Q63ZW6: listed by OmniPath ligrecextra
62. Q80YQ1: listed by OmniPath ligrecextra; stimulation; PMID 11257118, 1969657
63. Scgb3a2 (Secretoglobin family 3A member 2): listed by ConnectomeDB2025; PMID 30526845
64. Spp1 (Osteopontin): listed by NicheNet v1; predicted
65. Tnfsf13 (Tumor necrosis factor ligand superfamily member 13): listed by ConnectomeDB2025; inferred from the human pair; PMID 15846369
66. Trf: listed by NicheNet v1; predicted
67. Vtn (Vitronectin): listed by NicheNet v1; predicted